MNXR204081: reaction in the MetaNetX namespace

Reaction: diphosphate + Dodecanoyl-ACP (n-C12:0ACP) + AMP = acyl carrier protein + ATP + dodecanoate
Not balanced or not checked.
Compounds:
- diphosphate (MNXM11; chebi:33019), HO7P2, charge -3, SMILES [H]OP(=O)([O-])OP(=O)([O-])[O-]
- Dodecanoyl-ACP (n-C12:0ACP) (MNXM1563945; vmhM:ddcaACP), C12H23OS*, charge 0, SMILES [*]SC(=O)CCCCCCCCCCC
- AMP (MNXM728294; chebi:456215), C10H12N5O7P, charge -2, SMILES NC1=NC=NC2=C1N=CN2[C@@H]1O[C@H](COP(=O)([O-])[O-])[C@@H](O)[C@H]1O
- acyl carrier protein (MNXM1563620; vmhM:ACP), H4S*, charge 0, SMILES [H]S[*]([H])([H])[H]
- ATP (MNXM3; chebi:30616), C10H12N5O13P3, charge -4, SMILES NC1=NC=NC2=C1N=CN2[C@@H]1O[C@H](COP(=O)([O-])OP(=O)([O-])OP(=O)([O-])[O-])[C@@H](O)[C@H]1O
- dodecanoate (MNXM402; chebi:18262), C12H23O2, charge -1, SMILES CCCCCCCCCCCC(=O)[O-]

The same reaction in each source database:
- VMH AACPS7: ATP + acyl carrier protein + laurate => Diphosphate + Dodecanoyl-ACP (n-C12:0ACP) + AMP
